Regulator: VIPR2
Type: protein
Organism: Homo sapiens
Identifier: P41587
Protein name: Vasoactive intestinal polypeptide receptor 2

Targets:
1. VIPR2 up-regulates the activity of GNA15 by binding. PMID 37742189
2. VIPR2 up-regulates the activity of GNAQ by binding. PMID 37742189
3. VIPR2 up-regulates the activity of GNAS by binding. PMID 37742189